A compound

[Properties]
- Formula: C43H88O3
- Exact mass: 652.6733
- Mol weight: 653.16

[Classification]
- Lipids > GL  Glycerolipids > GL02 Diradylglycerols > GL0203 Dialkylglycerols

This compound is 2,3-Di-O-phytanyl-sn-glycerol.
KEGG compound C13863
Also called: Archaeol

[Cross-references]
- PubChem: 854108
- ChEBI: 202884 34227
- LIPIDMAPS: LMGL02030035
- PDB-CCD: L2P[PDBj]
- J-GLOBAL: J410.706C
